# IFNAR2
Organism: Homo sapiens
Identifier: P48551
Protein name: Interferon alpha/beta receptor 2

Regulation collected from pathway and interaction resources:
- IFNA2 (Interferon alpha-2) activates IFNAR2 [CellCall, CellTalkDB, DIP, DLRP, Fantom5, Guide2Pharma, HINT, HPRD, InnateDB, Lit-BM-17, Ramilowski2015, STRING, UniProt, Wang, connectomeDB2020, iTALK; PMID 8969169, 10339405, 10395669, 10984492, 17001036, 18027911, 20496919, 21819146, 21854986, 11888273, 12]
- IFNA1 activates IFNAR2 [CellCall, CellTalkDB, DIP, DLRP, Fantom5, Guide2Pharma, HPMR, Ramilowski2015, SIGNOR, SignaLink3, UniProt, Wang, connectomeDB2020, iTALK; PMID 8969169, 11698684, 21856167, 10395669, 11278538, 23331499, 8181059]
- IFNB1 (Interferon beta) activates IFNAR2 [CellCall, CellTalkDB, DIP, DLRP, Fantom5, Guide2Pharma, HPMR, HPRD, Macrophage, Ramilowski2015, SIGNOR, SignaLink3, UniProt, Wang, connectomeDB2020, iTALK; PMID 1127853810395660, 11278538, 10395669, 1, 7623815, 23331499, 8181059]
- JAK1 (Tyrosine-protein kinase JAK1) acts on IFNAR2 [Cellinker, HINT, HPRD, InnateDB, Macrophage, PhosphoPoint, SPIKE; PMID 16551269, 12133952, 16710296, 9334213]
- IFNA17 (Interferon alpha-17) activates IFNAR2 [CellCall, CellTalkDB, DLRP, Guide2Pharma, Macrophage, Ramilowski2015, UniProt, Wang, connectomeDB2020, iTALK; PMID 8969169, 21856167, 7623815]
- IFNK (Interferon kappa) activates IFNAR2 [CellCall, Guide2Pharma, SignaLink3, Wang, connectomeDB2020; PMID 17208301, 23331499, 22410872]
- IFNA10 (Interferon alpha-10) activates IFNAR2 [CellCall, CellTalkDB, DLRP, Guide2Pharma, Ramilowski2015, UniProt, Wang, connectomeDB2020, iTALK; PMID 8969169, 21856167]
- IFNA14 (Interferon alpha-14) activates IFNAR2 [CellCall, CellTalkDB, DLRP, Guide2Pharma, Ramilowski2015, STRING, UniProt, Wang, connectomeDB2020, iTALK; PMID 8969169, 21856167]
- IFNA16 (Interferon alpha-16) activates IFNAR2 [CellCall, CellTalkDB, DLRP, Guide2Pharma, Ramilowski2015, STRING, UniProt, Wang, connectomeDB2020, iTALK; PMID 8969169, 21856167]
- IFNA21 (Interferon alpha-21) activates IFNAR2 [CellCall, CellTalkDB, DLRP, Guide2Pharma, Ramilowski2015, UniProt, Wang, connectomeDB2020, iTALK; PMID 8969169, 21856167]
- IFNA4 (Interferon alpha-4) activates IFNAR2 [CellCall, CellTalkDB, DLRP, Guide2Pharma, Ramilowski2015, UniProt, Wang, connectomeDB2020, iTALK; PMID 8969169, 21856167]
- IFNA5 (Interferon alpha-5) activates IFNAR2 [CellCall, CellTalkDB, DIP, DLRP, Fantom5, Guide2Pharma, HPRD, Ramilowski2015, UniProt, Wang, connectomeDB2020, iTALK; PMID 8969169, 10395669]
- IFNA6 (Interferon alpha-6) activates IFNAR2 [CellCall, CellTalkDB, DLRP, Guide2Pharma, Ramilowski2015, STRING, UniProt, Wang, connectomeDB2020, iTALK; PMID 8969169, 21856167]
- IFNA7 (Interferon alpha-7) activates IFNAR2 [CellCall, CellTalkDB, DLRP, Guide2Pharma, Ramilowski2015, UniProt, Wang, connectomeDB2020, iTALK; PMID 8969169, 21856167]
- IFNA8 (Interferon alpha-8) activates IFNAR2 [CellCall, CellTalkDB, DIP, DLRP, Fantom5, Guide2Pharma, HPRD, Ramilowski2015, STRING, UniProt, Wang, connectomeDB2020, iTALK; PMID 8969169, 10395669]
- IFNE (Interferon epsilon) activates IFNAR2 [CellCall, CellTalkDB, UniProt, Wang, connectomeDB2020; PMID 32196115, 22410872]
- IFNW1 (Interferon omega-1) activates IFNAR2 [CellCall, CellTalkDB, DLRP, Fantom5, Guide2Pharma, HINT, HPMR, InnateDB, Ramilowski2015, SIGNOR, STRING, UniProt, Wang, connectomeDB2020, iTALK; PMID 11278538, 21854986]
- IL36G (Interleukin-36 gamma) activates IFNAR2 [SignaLink3; PMID 17208301, 23331499]
- IRF9 (Interferon regulatory factor 9) activates IFNAR2 [InnateDB, IntAct, Lit-BM-17, SIGNOR, SPIKE; PMID 17923090, 18456457]
- TYK2 (Non-receptor tyrosine-protein kinase TYK2) acts on IFNAR2 [Cellinker, HPRD, PhosphoPoint; PMID 16551269, 12960323]
- USP18 (Ubl carboxyl-terminal hydrolase 18) inhibits IFNAR2 [BioGRID, HPRD, KEGG-MEDICUS, SPIKE; PMID 27716962, 16710296]
- CREBBP (Histone lysine acetyltransferase CREBBP) activates IFNAR2 [InnateDB, SIGNOR, iPTMnet; PMID 17923090]
- IFNA13 (Interferon alpha-13) acts on IFNAR2 [Ramilowski2015; PMID 8969169]
- PIK3CA (Phosphatidylinositol 4,5-bisphosphate 3-kinase catalytic subunit alpha isoform) acts on IFNAR2 [Cellinker; PMID 10542297]
- PRKCB (Protein kinase C beta type) acts on IFNAR2 [HPRD, PhosphoPoint; PMID 16000408]
- Signalling regulators without a cited paper, each inhibits IFNAR2: CBL, CBLB, CBLC, PTPN6, SOCS1, SOCS2, SOCS3, SOCS4, SOCS5, SOCS7 [Wang]
- Signalling regulators without a cited paper, each activates IFNAR2: IFNG [Wang]
- FOXP3 (Forkhead box protein P3) regulates transcription of IFNAR2 [HTRIdb; PMID 20554955]
- Transcription factors without a cited paper, each regulates transcription of IFNAR2: E2F4 [PAZAR, RegNetwork, TRED, DoRothEA confidence A]
- Acetylation at Lys399 by CREBBP [SIGNOR; PMID 17923090]
- Binding partners, no direction known: IFNAR1 [BioGRID, DIP, HPRD, InnateDB, Lit-BM-17, Wang; PMID 26008745, 8969169, 15389589, 21854986]; RACK1 [HINT, HPRD, InnateDB, Lit-BM-17, SPIKE; PMID 11046044, 11301323, 16189514]

Intercellular roles and location: adhesion, cell adhesion, cell surface, extracellular, intracellular, ligand, plasma membrane, plasma membrane transmembrane, receptor, secreted, transmembrane, transmembrane predicted
SignaLink pathways: JAK/STAT; Toll-like receptor